Pathway figure: Commonly dysregulated pathways in endometrioid endometrial cancer (Type I), namely PI3K/AKT/mTOR, MAPK/RAS, and Wnt signaling pathways
Paper: Lipidomic profiling of endometrial cancer using desorption electrospray ionization mass spectrometry imaging. Maria Paraskevaidi, et al. Proc Natl Acad Sci U S A. 2025 Nov 24;122(48). PMC12685106, F4
Possible Homo sapiens genes, matched automatically to the figure's text: PTEN, PDK1, ILK, BAD, GRB2, CTNNB1, APC

Caption: Commonly dysregulated pathways in endometrioid endometrial cancer (Type I), namely PI3K/AKT/mTOR, MAPK/RAS, and Wnt signaling pathways. Figure reproduced from KEGG Pathway Database
